Major molecular events by which rotenone provokes apoptosis in Jurkat cells under different glucose conditions
Response to Rotenone Is Glucose-Sensitive in a Model of Human Acute Lymphoblastic Leukemia: Involvement of Oxidative Stress Mechanism, DJ-1, Parkin, and PINK-1 Proteins. Miguel Mendivil-Perez, et al. Oxid Med Cell Longev. 2014;2014:457154. PMC4037627, F9

Schematic model of the major molecular events by which rotenone provokes apoptosis in Jurkat cells under different glucose conditions. Rotenone inhibits complex-I (NADH: ubiquinone oxidoreductase) ensuing overproduction of superoxide anion radicals (O2∙−) which dismutate enzymatically (by superoxide dismutase, SOD) or nonenzymatically into hydrogen peroxide (H2O2). This last compound freely diffuses through mitochondrial membranes to cellular cytoplasm (1). H2O2 may in turn activate one or several kinases (e.g., the mitogen-activated protein kinase kinase kinase 1, MEKK1; spleen tyrosine kinase, Syk; apoptosis signal regulating kinase-1, ASK) which can directly or indirectly activate both JNK/c-Jun (2) and NF-κB (3) via phosphorylation of the IκBα (i.e., the repressor of NF-κB). Once NF-κB is active, it translocates into the nucleus and transcribes p53 protein (4). In turn, p53 transcribes proapoptotic proteins (e.g., Bax) which are able to permeabilize mitochondria (5), thus promoting the activation of caspase-3 (6), which signals DNA fragmentation ((7), stage II nuclei fragmentation), and chromatin fragmentation ((9), stage I nuclei fragmentation) as a result of the apoptotic-inducer factor (AIF) protein action (8). Additionally, p53 can establish two independent but complementary vicious cycles. It can transcribe pro-oxidant proteins (e.g., p53-induced gene-3 (PIG3), proline oxidase (PO), (10), which generate more H2O2 (1) amplifying the initial H2O2 > kinases > NF-κB > p53 cell death signaling. p53 can also transcribe Parkin protein (11), which is phosphorylated by the autophosphorylated PINK-1 protein, to further activate NF-κB (3), thus amplifying the NF-κB > p53 > Parkin death axis. The overproduction of H2O2 also causes DJ-1 (12) oxidation (DJ-1 o) of Cysteine106 residue into cysteine sulfonate (Cys106-SO3−). This chemical reaction might change the structural conformation of DJ-1 into protein aggregates (13). However, when cells are cultured in high glucose concentration (e.g., 55 mM glucose) in presence of ROT, they are able to properly mount an antioxidant response (e.g., probably via pentose phosphate pathway (PPP) to increase GSH by NADPH generation). Hence, functional mitochondria and normal nuclei morphology are preserved.

Candidate Homo sapiens genes, from OCR of the figure and alias matching: AIFM1, MAPK8, PARK7, PINK1, TP53, MAPK10, NFKB1, JUN, PRKN, MAPK9
